ALG9 (Homo sapiens): relations recorded in KEGG
These relations were computed from reaction records, so a cited paper may support only one of the underlying steps.

ALG9 catalyses a step that follows the step catalysed by PIGB; PIGV.
ALG9 catalyses a step that precedes the step catalysed by PIGB; PIGV.